MNXR171923: reaction in the MetaNetX namespace

Reaction: S-adenosyl-L-homocysteine (MNXM1102167) + 3 CO2 (MNXM13) + 4 CoA (MNXM727276) + 5-methylorsellinate (MNXM748324) = acetyl-CoA (MNXM1104266) + 3 malonyl-CoA (MNXM1106093) + S-adenosyl-L-methionine (MNXM1363767) + H(+) (MNXM1)
Mass and charge balanced.

The same reaction in each source database:
- Rhea 63056: 3 malonyl-CoA + acetyl-CoA + S-adenosyl-L-methionine + H(+) = 5-methylorsellinate + S-adenosyl-L-homocysteine + 3 CO2 + 4 CoA
